MNXR194365: reaction in the MetaNetX namespace

Reaction: aculene D (MNXM1119291) + 2-oxoglutarate (MNXM1368744) + O2 (MNXM735438) = aculene C (MNXM1119293) + CO2 (MNXM13) + succinate (MNXM25) + H2O (WATER)
Mass and charge balanced.
Compounds:
- aculene D (MNXM1119291; chebi:155910), C14H20O2, charge 0, SMILES CCC1=CC(=O)[C@]2(C)[C@@H]1CC=C(C)C[C@@H]2O
- 2-oxoglutarate (MNXM1368744; chebi:16810), C5H4O5, charge -2, SMILES O=C([O-])CCC(=O)C(=O)[O-]
- O2 (MNXM735438; chebi:15379), O2, charge 0, SMILES O=O
- aculene C (MNXM1119293; chebi:155912), C14H18O2, charge 0, SMILES CCC1=CC(=O)[C@]2(C)C1=CC=C(C)C[C@@H]2O
- CO2 (MNXM13; chebi:16526), CO2, charge 0, SMILES O=C=O
- succinate (MNXM25; chebi:30031), C4H4O4, charge -2, SMILES O=C([O-])CCC(=O)[O-]
- H2O (WATER; mnx:WATER), H2O, charge 0, SMILES [H]O[H]

The same reaction in each source database:
- Rhea 65112: aculene D + 2-oxoglutarate + O2 = aculene C + succinate + CO2 + H2O
